RXRalpha-VDR nuclear hormone receptor complex
Organism: Mus musculus
Complex Portal accession: CPX-673
Also called: NR2B1-NR1I1 complex; RXRalpha-VDR retinoic acid receptor complex
Assembly: Heterodimer

Member of the nuclear receptor family of ligand-regulated transcription factor complexes controlling the expression of numerous genes with a role in cellular differentiation, proliferation and apoptosis. The Vitamin D receptor (Vdr) mediates the transcriptional effects of Vitamin D and plays a central role in calcium homeostasis. The 9-cis retinoic acid receptor (retinoid X receptor, RXR) is an important member of the nuclear receptor family because it forms heterodimers with many other receptors, including the all-trans retinoic acid receptor (RAR). Receptors bind to hormone response elements (HREs) via their DNA-binding domains (DBD) and contain a C-terminal ligand-binding domain (LBD) that binds the hormone. Unliganded Vdr can occupy its response elements as a homodimer. Rxra-Vdr is a non-permissive receptor that cannot be activated by an RXR agonist but only by an agonist of the dominant partner receptor, Vdr. Upon binding of ligand, Vdr forms a heterodimer with Rxra through their LBDs and binds to Vitamin D response elements. The ligand for Rxra, 9-cis retinoic acid, has the opposite effect of destabilizing the heterodimeric-DNA complex. Looking at RXRbeta-VDR now.

Properties: All RXR heterodimers cooperatively bind response elements composed of two hexameric half-sites arranged in a direct repeat configuration with characteristic inter-half-site spacings of 1-5 base-pairs (known as DR1-DR5, respectively), giving the complex specificity for a 12-mer motif. DR motifs are asymmetric and can be read in one direction only. RXR-Vdr complexes preferentially bind DR3. RXR and partner NR first dimerize, then bind to the DNA which involves polar functional groups in the minor grooves of DNA, as well as a well-ordered hydration spine associating with the DNA structure. A minor groove compression at the protein-protein junction is also electrostatically favorable.

Gene Ontology: vitamin D response element binding (GO:0070644); calcitriol binding (GO:1902098); positive regulation of vitamin D receptor signaling pathway (GO:0070564); mRNA transcription from RNA polymerase II promoter (GO:0042789); RNA polymerase II transcription factor complex (GO:0090575); positive regulation of bone mineralization (GO:0030501); positive regulation of transcription from RNA polymerase II promoter (GO:0045944); DNA-binding transcription factor activity, RNA polymerase II-specific (GO:0000981)

Components:
1. Rxra (Retinoic acid receptor RXR-alpha, UniProt P28700), 1 copy
2. Vdr (Vitamin D3 receptor, UniProt P48281), 1 copy

Ligands: calcitriol (1-alpha-25-Dihydroxyvitamin D3) (CHEBI:17823)
Evidence: biological system reconstruction evidence based on orthology evidence used in manual assertion (ECO:0005544)
References: PMID 15225774, PMID 27184385